Paper: PMC6171039
Pathway figure: Prevention of blood-brain barrier (BBB) dysfunction by targeting multidrug resistance protein (Mrp) isoforms in brain microvessel endothelial cells
